EC 3.1.3.1: alkaline phosphatase (BRENDA) (part 2 of 13)

Hulett, F.M.; Stuckmann, K.; Spencer, D.B.; Sanopoulou, T. Purification and characterization of the secreted alkaline phosphatase of Bacillus licheniformis MC14: identification of a possible precursor (1986), J. Gen. Microbiol., 132, 2387-2395.
Organisms: Bacillus licheniformis, Bacillus licheniformis MC14
Substrates and products: 2-phosphoglycerate + H2O -> glycerol + phosphate [Bacillus licheniformis]; 3'-AMP + H2O -> adenosine + phosphate [Bacillus licheniformis, Bacillus licheniformis MC14]; 3-phosphoglycerate + H2O -> glycerol + phosphate [Bacillus licheniformis]; 5'-AMP + H2O -> adenosine + phosphate [Bacillus licheniformis, Bacillus licheniformis MC14]; 5'-ATP + H2O -> ? (weak) [Bacillus licheniformis]; 5'-CMP + H2O -> cytidine + phosphate [Bacillus licheniformis, Bacillus licheniformis MC14]; Glucose 6-phosphate + H2O -> Glucose + phosphate [Bacillus licheniformis, Bacillus licheniformis MC14]; p-nitrophenyl phosphate + H2O -> p-nitrophenol + phosphate [Bacillus licheniformis, Bacillus licheniformis MC14]
Subunits: dimer (2 * 60000, secreted enzyme form, SDS-PAGE) [Bacillus licheniformis]
Molecular weight: 60000 Da (2 * 60000, secreted enzyme form, SDS-PAGE) [Bacillus licheniformis]; 110000 Da (secreted enzyme form, gel filtration) [Bacillus licheniformis]
Purification: secreted enzyme form [Bacillus licheniformis]

von Tigerstrom R.G.; Stelmaschuk, S. Purification and characterization of the outer membrane associated alkaline phosphatase of Lysobacter enzymogenes (1986), J. Gen. Microbiol., 132, 1379-1387.
Organisms: Lysobacter enzymogenes
Substrates and products: 2',3'-GMP + H2O -> ?; 2',3'-UMP + H2O -> ?; 2'-AMP + H2O -> adenosine + phosphate; 2-phosphoglycerate + H2O -> glycerol + phosphate; 3'-AMP + H2O -> adenosine + phosphate; 3-phosphoglycerate + H2O -> glycerol + phosphate; 5'-AMP + H2O -> adenosine + phosphate; 5'-CMP + H2O -> cytidine + phosphate; 5'-dAMP + H2O -> ?; 5'-dCMP + H2O -> ?; 5'-dGMP + H2O -> ?; 5'-dTMP + H2O -> ?; 5'-GMP + H2O -> guanosine + phosphate; 5'-UMP + H2O -> uridine + phosphate; ADP + H2O -> ?; ATP + H2O -> ?; Glucose 6-phosphate + H2O -> Glucose + phosphate; p-nitrophenyl phosphate + H2O -> p-nitrophenol + phosphate
Inhibitors (-): 8-hydroxyquinoline; EDTA; phosphate (insensitive)
KM: 0.034 mM for p-nitrophenyl phosphate (and a second Km value of 0.056 mM); 0.056 mM for p-nitrophenyl phosphate (and a second Km value of 0.034 mM)
Localisation: membrane (enzyme is associated with the outer membrane)
Subunits: dimer (2 * 69000, SDS-PAGE of the heat-denatured enzyme); dimer (2 * 76000, SDS-PAGE of the enzyme without heat treatment)
Molecular weight: 69000 Da (2 * 69000, SDS-PAGE of the heat-denatured enzyme); 76000 Da (2 * 76000, SDS-PAGE of the enzyme without heat treatment); 150000 Da (gel filtration)
pH optimum: 8.5
Thermal stability: 60 °C (stable for at least 20 min); 70 °C (30% loss of activity after 10 min, 98% loss of activity after 20 min)
Storage: -22°C, 10 mM Tris/HCl, 50 mM NaCl, 1.5 mM MgCl2, 0.2% Zwittergent 3-14, pH 8.4, stable for several weeks; 0-4°C, 10 mM Tris/HCl, 50 mM NaCl, 1.5 mM MgCl2, 0.2% Zwittergent 3-14, pH 8.4, stable for several days

Garattini, E.; Hua, J.C.; Pan, Y.C.E.; Udenfriend, S. Human liver alkaline phosphatase, purification and partial sequencing: homology with the placental isozyme (1986), Arch. Biochem. Biophys., 245, 331-337.
Organisms: Homo sapiens
Source tissue: liver
Post-translational modification: side-chain modification (high degree of glycosylation)
Subunits: dimer (2 * 75000, SDS-PAGE)
Molecular weight: 75000 Da (2 * 75000, SDS-PAGE); 158000 Da (gel filtration)

Besman, M.; Coleman, J.E. Isozymes of bovine intestinal alkaline phosphatase (1985), J. Biol. Chem., 260, 11190-11193.
Organisms: Bos taurus
Protein: calf; 2 isoenzymes from calf: C1 and C2, one isoenzyme from adult B2
Metals and ions: Mg2+ (isoenzyme C1, C2, and B2 contain 6 gatoms of Zn per dimer, removal results in loss of activity)
Source tissue: small intestine (mucosa); small intestine (luminal content)
Post-translational modification: side-chain modification (two N-linked and one or more O-linked glycoconjugates per monomer: isoenzymes C1, C2 and B2 have similar sugar types but C2 contains significantly more carbohydrate than the adult enzyme. Galactose, mannose, N-acetylglucosamine and lesser amounts of N-acetylgalactosamine, sialic acid and fucose)

Mussarat, J.; Butterworth, P.J. Properties of chick kidney alkaline phosphatase (1985), Biochem. Soc. Trans., 13, 773.
Organisms: Gallus gallus
Substrates and products: p-nitrophenyl phosphate + H2O -> p-nitrophenol + phosphate
Metals and ions: Mg2+ (stimulates)
Inhibitors (-): levamisole (noncompetitive); Zn2+ (non-competitive inhibition)
Source tissue: kidney (brush-border membrane of proximal tubule cells)
Molecular weight: 150000 Da (dimeric enzyme form); 270000 Da (tetrameric form)
pH optimum: 9.5
Cloning: bone and kidney alkaline phosphatase are not expressed by a single gene

Hsu, H.H.T.; Munoz, P.A.; Barr, J.; Oppliger, I.; Morris, D.C.; Vaananen, H.K.; Tarkenton, N.; Anderson, H.C. Purification and partial characterization of alkaline phosphatase of matrix vesicles from fetal bovine epiphyseal cartilage. Purification by monoclonal antibody affinity chromatography (1985), J. Biol. Chem., 260, 1826-1831.
Organisms: Bos taurus
Substrates and products: p-nitrophenyl phosphate + H2O -> p-nitrophenol + phosphate
Metals and ions: Mg2+ (activates)
Source tissue: cartilage (fetal epiphyseal cartilage, matrix vesicles)
Subunits: x * 81000, SDS-PAGE
Molecular weight: 81000 Da (x * 81000, SDS-PAGE)
Purification: liver/kidney/bone-isoenzyme

Korobi, H.; Sullivan, C.W.; Shizuya, H. Heat-labile alkaline phosphatase from antarctic bacteria: rapid 5' end-labeling of nucleic acids (1984), Proc. Natl. Acad. Sci. USA, 81, 6691-6695.
Organisms: antarctic bacterium, antarctic bacterium HK47
Substrates and products: ADP + H2O -> ? [antarctic bacterium, antarctic bacterium HK47]; AMP + H2O -> adenosine + phosphate [antarctic bacterium, antarctic bacterium HK47]; GTP + H2O -> ? [antarctic bacterium, antarctic bacterium HK47]; p-nitrophenyl phosphate + H2O -> p-nitrophenol + phosphate [antarctic bacterium, antarctic bacterium HK47]; UTP + H2O -> ? [antarctic bacterium, antarctic bacterium HK47]
Specific activity: 90.3 µmol/min/mg [antarctic bacterium]
Subunits: monomer (1 * 68000, SDS-PAGE after treatment with 2-mercaptoethanol) [antarctic bacterium]
Molecular weight: 67000 Da (gel filtration) [antarctic bacterium]; 68000 Da (1 * 68000, SDS-PAGE after treatment with 2-mercaptoethanol) [antarctic bacterium]
Temperature optimum: 25 °C [antarctic bacterium]
Temperature range: 10-40 °C (10°C: about 30% of maximal activity, 40°C: about 10% of maximal activity) [antarctic bacterium]
pH stability: 4.5 (0°C, rapid and irreversible loss of activity at or below) [antarctic bacterium]; 7-9.5 (0°C, stable) [antarctic bacterium]
Thermal stability: 10 °C (10 min, little loss of activity) [antarctic bacterium]; 15 °C (10 min, 40% loss of activity) [antarctic bacterium]; 40 °C (half-life: 2 min) [antarctic bacterium]; 55 °C (10 min, complete and irreversible inactivation) [antarctic bacterium]

Jahan, M.; Butterworth, P.J. Studies of chick kidney alkaline phosphatase (1984), Biochem. Soc. Trans., 12, 792-793.
Organisms: Gallus gallus
Metals and ions: Mg2+ (stimulates); Zn2+ (required for activity)
Inhibitors (-): levamisole
Source tissue: kidney
Subunits: dimer (2 * 68000, the enzyme also exists in a tetrameric enzyme form); tetramer (4 * 68000, the enzyme also exists in a dimeric form, SDS-PAGE after treatment with 2-mercaptoethanol)
Molecular weight: 68000 Da (2 * 68000, the enzyme also exists in a tetrameric enzyme form); 68000 Da (4 * 68000, the enzyme also exists in a dimeric form, SDS-PAGE after treatment with 2-mercaptoethanol); 260000 Da (sucrose density gradient centrifugation)

Chakrabartty, A.; Stinson, R.A. Properties of membrane-bound and solubilized forms of alkaline phosphatase from human liver (1983), Biochim. Biophys. Acta, 839, 174-180.
Organisms: Homo sapiens
Substrates and products: 2-naphthyl phosphate + H2O -> 2-naphthol + phosphate; 2-phosphoglycerate + H2O -> glycerol + phosphate; beta-glycerophosphate + H2O -> glycerol + phosphate; diphosphate + H2O -> 2 phosphate; phospho-DL-Thr + H2O -> phosphate + Thr; phospho-DL-Tyr + H2O -> phosphate + Tyr; phosphoserine + H2O -> phosphate + Ser; pyridoxal 5'-phosphate + H2O -> ?
Inhibitors (-): 1-bromotetramisole; L-homoarginine; NADH; phenyl phosphonate (competitive); phosphate; vanadate
KM: 0.026 mM for 2-naphthyl phosphate (purified enzyme); 0.078 mM for 2-naphthyl phosphate (membrane-bound enzyme enzyme); 0.088 mM for p-nitrophenyl phosphate (purified enzyme); 0.12 mM for diphosphate (purified enzyme); 0.2 mM for pyridoxal phosphate (purified enzyme); 0.21 mM for diphosphate (membrane-bound enzyme); 0.37 mM for pyridoxal phosphate (membrane-bound enzyme); 0.38 mM for phospho-L-Ser (purified enzyme); 0.39 mM for p-nitrophenyl phosphate (membrane-bound enzyme); 0.39 mM for phospho-DL-Thr (purified enzyme); 0.4 mM for phospho-DL-Tyr (purified enzyme); 0.68 mM for phospho-L-Ser (membrane-bound enzyme); 0.72 mM for phospho-DL-Tyr (membrane-bound enzyme); 0.9 mM for phospho-DL-Thr (membrane-bound enzyme); 1.5 mM for beta-Glycerophosphate (purified enzyme); 3 mM for beta-Glycerophosphate (membrane-bound enzyme)
Localisation: membrane (bound to)
Source tissue: liver

Romero-Saravia, O.; Hamdorf, K. Alkaline phosphatase. A dominant enzyme of microvillus structure of cephalopod photoreceptors (1983), Biochim. Biophys. Acta, 729, 90-96.
Organisms: Eledone cirrhosa
Natural substrates and products: the enzyme is involved in the biochemical amplification process of excitation or adaption
Substrates and products: arginine phosphate + H2O -> Arg + phosphate; p-nitrophenyl phosphate + H2O -> p-nitrophenol + phosphate
Inhibitors (-): Cd2+; Cu2+; EDTA; EGTA; Fe3+; Sr2+
Localisation: membrane (bound to)
Source tissue: photoreceptor (rhabdomers)
pH optimum: 8.7
pH range: 7.5-10 (about 20% of maximal activity at pH 7.5 and at pH 10.0)
Temperature optimum: 43 °C
Temperature range: 30-65 °C (30°C: about 30% of maximal activity, 65°C: about 70% of maximal activity)
Thermal stability: 60 °C (inactivation above)

Bedu, S.; Jeanjean, R.; Rocca-Serra, J. Purification, properties and localization of alkaline phosphatase of yeast Candida tropicalis (1982), Plant Sci. Lett., 27, 163-172.
Organisms: Candida tropicalis, Candida tropicalis CBS 6947
Protein: CBS 6947 [Candida tropicalis, Candida tropicalis CBS 6947]
Substrates and products: diphosphate + H2O -> 2 phosphate [Candida tropicalis, Candida tropicalis CBS 6947]; Glucose 6-phosphate + H2O -> Glucose + phosphate [Candida tropicalis, Candida tropicalis CBS 6947]; p-nitrophenyl phosphate + H2O -> p-nitrophenol + phosphate [Candida tropicalis, Candida tropicalis CBS 6947]
Inhibitors (-): F- [Candida tropicalis]; molybdate [Candida tropicalis]; NEM [Candida tropicalis]; SDS [Candida tropicalis]; vanadate [Candida tropicalis]
KM: 1.3 mM for p-nitrophenyl phosphate [Candida tropicalis]; 2.5 mM for diphosphate [Candida tropicalis]
Localisation: periplasm [Candida tropicalis]
Molecular weight: 50000 Da (gel filtration) [Candida tropicalis]
pH optimum: 8.5 (hydrolysis of p-nitrophenyl phosphate) [Candida tropicalis]

Fernandez, M.P.; Gascon, S.; Schwenke, J. Some enzymatic properties of vacuolar alkaline phosphatase from yeast (1981), Curr. Microbiol., 6, 121-126.
Organisms: Cyberlindnera jadinii
Substrates and products: 3'-ADP + H2O -> ?; 5'-ADP + H2O -> ?; alpha-naphthyl phosphate + H2O -> 1-naphthol + phosphate; p-nitrophenyl phosphate + H2O -> p-nitrophenol + phosphate; polyphosphate PP-25 + H2O -> ?
Inhibitors (-): arsenate; Borate; EDTA; phosphate; Zn2+ (1 mM, 67% inhibition)
KM: 2.5 mM for p-nitrophenyl phosphate
Localisation: vacuole
Molecular weight: 135000 Da (gel filtration)
pH optimum: 8.9
pH range: 7-10 (pH 7.0: about 20% of maximal activity, pH 10.0: about 90% of maximal activity)
pH stability: 7-9 (5°C, 3 h, stable)
Thermal stability: 45 °C (pH 7.5, 60 min, rapid inactivation above)

Sakurai, Y.; Toda, K.; Shiota, H. Multiple forms and some properties of alkaline phosphatase produced by Aspergillus oryzae on solid medium (1981), Agric. Biol. Chem., 45, 1959-1967.
Organisms: Aspergillus oryzae
Protein: three isoenzymes: I, II, III
Substrates and products: 2',3'-CMP + H2O -> ?; 2',3'-GMP + H2O -> ?; 2',3-AMP + H2O -> ?; 2-phosphoglycerate + H2O -> glycerol + phosphate (hydrolyzed by isoenzyme III, weak activity with isoenzyme I and II); 3-phosphoglycerate + H2O -> glycerol + phosphate (hydrolyzed by isoenzyme III, weak activity with isoenzyme II, no activity with isoenzyme I); 5'-AMP + H2O -> adenosine + phosphate; 5'-dCMP + H2O -> ?; 5'-GMP + H2O -> guanosine + phosphate; alpha-naphthyl phosphate + H2O -> 1-naphthol + phosphate (hydrolyzed by isoenzyme II and III, no activity with isoenzyme I); p-nitrophenyl phosphate + H2O -> p-nitrophenol + phosphate (hydrolyzed by isoenzyme I, II or III); phosphoethanolamine + H2O -> phosphate + ethanolamine (hydrolyzed by isoenzyme III, weak activity with isoenzyme II, no activity with isoenzyme I); phosphorylcholine + H2O -> phosphate + choline (hydrolyzed by isoenzyme III, no activity with isoenzyme I and II); phosphoserine + H2O -> phosphate + Ser (hydrolyzed by isoenzyme II, weak activity with isoenzyme I and II)
Metals and ions: Ca2+ (activates isoenzyme I, weak activation of isoenzyme III); Mg2+ (activation of isoenzyme II and III)
Inhibitors (-): arsenate (1 mM Na2HAsO4, 80% inhibition of isoenzyme I, 22% inhibition of isoenzyme II, 40% inhibition of isoenzyme III); Ba2+ (1 mM, 95% inhibition of isoenzyme I); Borate (1 mM H3BO4, 16% inhibition of isoenzyme I, 13% inhibition of isoenzyme II, 8% inhibition of isoenzyme III); Ca2+ (weak inhibition of isoenzyme II); Cu2+ (1 mM, 87% inhibition of isoenzyme I, 10% inhibition of isoenzyme III); EDTA (inhibition of isoenzyme I and II); F- (1 mM NaF, 74% inhibition of isoenzyme I, 15% inhibition of isoenzyme II); Hg2+ (1 mM nearly complete inhibition of isoenzyme I, II and III); Mg2+ (weak inhibition of isoenzyme I); Mn2+ (1 mM 90% inhibition of isoenzyme I, 64% inhibition of isoenzyme II, 39% inhibition of isoenzyme III); NaWO4 (1 mM NaWO4, 35% inhibition of isoenzyme I, 80% inhibition of isoenzyme II, 14% inhibition of isoenzyme III); PCMB (1 mM, 54% inhibition of isoenzyme I, 33% inhibition of isoenzyme II, 9% inhibition of isoenzyme III); phosphate (1 mM Na2HPO4, 74% inhibition of isoenzyme I, 15% inhibition of isoenzyme II, 2% inhibition of isoenzyme III; competitive); Sr2+ (1 mM, 88% inhibition of isoenzyme I); Zn2+ (1 mM, 98% inhibition of isoenzyme I)
KM: 0.11 mM for p-nitrophenyl phosphate (isoenzyme III); 0.22 mM for p-nitrophenyl phosphate (isoenzyme II); 2 mM for p-nitrophenyl phosphate (isoenzyme I)
pH optimum: 8 (isoenzyme I); 9-9.5 (isoenzyme II); 10 (isoenzyme III)
pH stability: 7-10 (30°C, stable)
Thermal stability: 30 °C (pH 8, 120 min, stable); 35 °C (pH 10, isoenzyme III, 120 min, stable); 40 °C (pH 9-9.5, 120 min, stable)

Yedlin, S.T.; Young, G.P.; Seetharam, B.; Seetharam, S.; Alpers, D.H. Characterization and comparison of soluble and membranous forms of intestinal alkaline phosphatase from the suckling rat (1981), J. Biol. Chem., 256, 5620-5626.
Organisms: Rattus norvegicus
Substrates and products: 2-phosphoglycerate + H2O -> glycerol + phosphate; ATP + H2O -> ?; beta-glycerophosphate + H2O -> glycerol + phosphate; p-nitrophenyl phosphate + H2O -> p-nitrophenol + phosphate
Inhibitors (-): Phe (20 mM, 82-99% inhibition of the soluble enzyme form, 68-95% inhibition of the particulate enzyme form)
KM: 0.3 mM for beta-Glycerophosphate (soluble enzyme form); 0.38 mM for beta-Glycerophosphate (membranous enzyme form); 0.39 mM for ATP (membranous enzyme form); 0.44 mM for p-nitrophenyl phosphate (membranous enzyme form); 0.45 mM for p-nitrophenyl phosphate (soluble enzyme form); 0.48 mM for ATP (soluble enzyme form)
Specific activity: 147 µmol/min/mg (membranous isoenzyme); 341 µmol/min/mg (soluble isoenzyme)
Localisation: soluble
Source tissue: intestine (the soluble and the membranous form are closely related but distinct isoenzymes)
Post-translational modification: side-chain modification (glycoprotein, the soluble form contains more fucose and N-acetylgalactosamine than does the membranous form. The soluble enzyme form contains 19.8% carbohydrate, the membranous enzyme form contains 16% carbohydrate)
Subunits: dimer (2 * 56000, membranous enzyme form, SDS-PAGE); dimer (2 * 47000, soluble enzyme form, SDS-PAGE)
Molecular weight: 47000 Da (2 * 47000, soluble enzyme form, SDS-PAGE); 56000 Da (2 * 56000, membranous enzyme form, SDS-PAGE); 95000 Da (soluble enzyme form, gel filtration); 98000 Da (membranous enzyme form, gel filtration)

Kobori, H.; Taga, N. Extracellular alkaline phosphatase from marine bacteria: purification and properties of extracellular phosphatase from a marine Pseudomonas sp. (1980), Can. J. Microbiol., 26, 833-838.
Organisms: Homo sapiens, Pseudomonas sp.
Substrates and products: 2-phosphoglycerate + H2O -> glycerol + phosphate [Homo sapiens, Pseudomonas sp.]; ADP + H2O -> ? [Homo sapiens, Pseudomonas sp.]; AMP + H2O -> adenosine + phosphate [Homo sapiens, Pseudomonas sp.]; ATP + H2O -> ? [Homo sapiens, Pseudomonas sp.]; diphosphate + H2O -> 2 phosphate (no activity) [Pseudomonas sp.]; glucose 1-phosphate + H2O -> glucose + phosphate [Homo sapiens, Pseudomonas sp.]; Glucose 6-phosphate + H2O -> Glucose + phosphate [Pseudomonas sp.]; GMP + H2O -> guanosine + phosphate [Pseudomonas sp.]; GTP + H2O -> ? [Pseudomonas sp.]; p-nitrophenyl phosphate + H2O -> p-nitrophenol + phosphate [Homo sapiens, Pseudomonas sp.]
Activators (+): anions (required for maximal activity in the order of decreasing effectiveness: Cl-, Br-, NO3-, ClO4-, SCN-) [Pseudomonas sp.]
Inhibitors (-): Cys [Pseudomonas sp.]; EDTA [Homo sapiens]; EDTA (inhibition is reversed by divalent cations) [Pseudomonas sp.]; Hg2+ (1 mM, 82% loss of activity) [Pseudomonas sp.]; KCN [Pseudomonas sp.]
Specific activity: 192 µmol/min/mg [Pseudomonas sp.]
Localisation: extracellular [Pseudomonas sp.]
Subunits: monomer (1 * 100000, SDS-PAGE) [Pseudomonas sp.]
Molecular weight: 100000 Da (gel filtration) [Pseudomonas sp.]
pH optimum: 10.5 [Homo sapiens]
Thermal stability: 50 °C [Homo sapiens]; 50 °C (10 min, partial inactivation) [Pseudomonas sp.]; 75 °C (10 min, complete inactivation) [Pseudomonas sp.]
Storage: 5°C, pH 8.0, Tris-HCl buffer, in seawater, 10 days, 50% inactivation [Pseudomonas sp.]

Goldstein, D.J.; Harris, H. Human placental alkaline phosphatase differs from that of other species (1979), Nature, 280, 602-605.
Organisms: Bos taurus, Canis lupus familiaris, Cavia porcellus, Felis catus, Homo sapiens, Macaca mulatta, Mesocricetus auratus, Mus musculus, Ovis aries, Rattus norvegicus, Sus scrofa
Inhibitors (-): L-homoarginine (marked inhibition of the liver enzyme at concentrations which produce only slight inhibition of placental enzyme) [Homo sapiens]; L-homoarginine [Rattus norvegicus]; L-Phe-Gly-Gly (marked inhibition of the placental enzyme at concentrations which produce only slight inhibition of liver enzyme) [Homo sapiens]; Phe (marked inhibition of the placental enzyme at concentrations which produce only slight inhibition of liver enzyme) [Homo sapiens]
Source tissue: liver [Cavia porcellus, Mus musculus, Homo sapiens, Rattus norvegicus, Sus scrofa, Bos taurus, Ovis aries, Canis lupus familiaris, Mesocricetus auratus, Felis catus, Macaca mulatta]; placenta [Cavia porcellus, Mus musculus, Homo sapiens, Rattus norvegicus, Sus scrofa, Bos taurus, Ovis aries, Canis lupus familiaris, Mesocricetus auratus, Felis catus, Macaca mulatta]
Thermal stability: 56 °C (placental enzyme is stable, 50% inactivation of the liver enzyme after 8.2 min) [Homo sapiens]; 56 °C (50% inactivation of the placental enzyme after 4.4 min, 50% inactivation of the liver enzyme after 7.9 min) [Mesocricetus auratus]; 56 °C (50% inactivation of the placental enzyme after 10.9 min, 50% inactivation of the liver enzyme after 16.0 min) [Bos taurus]; 56 °C (50% inactivation of the placental enzyme after 8.2 min, 50% inactivation of the liver enzyme after 18.7 min) [Macaca mulatta]; 56 °C (50% inactivation of the placental enzyme after 23.1 min, 50% inactivation of the liver enzyme after 14.2 min) [Canis lupus familiaris]; 56 °C (50% inactivation of the placental enzyme after 10.8 min, 50% inactivation of the liver enzyme after 9.0 min) [Ovis aries]; 56 °C (50% inactivation of the liver and the placental enzyme after 6.6 min) [Cavia porcellus]; 56 °C (50% inactivation of the placental enzyme after 2.3 min, 50% inactivation of the liver enzyme after 5.8 min) [Mus musculus]; 56 °C (50% inactivation of the placental enzyme after 12.3 min, 50% inactivation of the liver enzyme after 18.2 min) [Felis catus]; 56 °C (50% inactivation of the placental enzyme after 9.7 min, 50% inactivation of the liver enzyme after 3.5 min) [Sus scrofa]; 56 °C (50% inactivation of the placental enzyme after 2.2 min, 50% inactivation of the liver enzyme after 5.0 min) [Rattus norvegicus]; 65 °C (50% inactivation of the placental enzyme after 0.42 min, 50% inactivation of the liver enzyme after 0.84 min) [Rattus norvegicus]; 65 °C (50% inactivation of the placental enzyme after 0.21 min, 50% inactivation of the liver enzyme after 0.32 min) [Mesocricetus auratus]; 65 °C (50% inactivation of the placental enzyme after 0.97 min, 50% inactivation of the liver enzyme after 0.92 min) [Cavia porcellus]; 65 °C (50% inactivation of the placental enzyme after 1.2 min, 50% inactivation of the liver enzyme after 1.31 min) [Canis lupus familiaris]; 65 °C (50% inactivation of the placental enzyme after 0.76 min, 50% inactivation of the liver enzyme after 0.45 min) [Macaca mulatta]; 65 °C (50% inactivation of the placental enzyme after 1.04 min, 50% inactivation of the liver enzyme after 1.32 min) [Bos taurus]; 65 °C (50% inactivation of the placental enzyme after 0.91 min, 50% inactivation of the liver enzyme after 0.65 min) [Sus scrofa]; 65 °C (50% inactivation of the placental enzyme after 0.52 min, 50% inactivation of the liver enzyme after 0.35 min) [Ovis aries]; 65 °C (50% inactivation of the placental enzyme after 0.67 min, 50% inactivation of the liver enzyme after 0.6 min) [Felis catus]; 65 °C (50% inactivation of the placental enzyme after 0.58 min, 50% inactivation of the liver enzyme after 0.8 min) [Mus musculus]; 65 °C (placental enzyme is stable, 50% inactivation of the liver enzyme after 1.05 min) [Homo sapiens]
Cloning: liver and milk isoenzymes have similar or perhaps identical peptide structures and may be coded by the same gene [Homo sapiens]; three gene loci seem to be involved in determining the various forms of alkaline phosphatase, one coding for the placental form, at least one coding for the intestinal forms, and at least one for the liver, bone and kidney forms [Homo sapiens]

Hamilton, T.A.; Gornicki, S.Z.; Sussman, H.H. Alkaline phosphatase from human milk. Comparison with isoenzymes from placenta and liver (1979), Biochem. J., 177, 197-201.
Organisms: Homo sapiens
Source tissue: milk
Subunits: x * 81000, liver isoenzyme, SDS-PAGE; x * 72000, milk isoenzyme, SDS-PAGE; x * 64000, placental isoenzyme, SDS-PAGE
Molecular weight: 64000 Da (x * 64000, placental isoenzyme, SDS-PAGE); 72000 Da (x * 72000, milk isoenzyme, SDS-PAGE); 81000 Da (x * 81000, liver isoenzyme, SDS-PAGE)
Purification: partial

Schaffel, S.D.; Hulett, F.M. Alkaline phosphatase from Bacillus licheniformis. Solubility dependent on magnesium, purification and characterization (1978), Biochim. Biophys. Acta, 526, 457-467.
Organisms: Bacillus licheniformis, Bacillus licheniformis MC14
Substrates and products: 3'-AMP + H2O -> adenosine + phosphate [Bacillus licheniformis, Bacillus licheniformis MC14]; 3-phosphoglycerate + H2O -> glycerol + phosphate [Bacillus licheniformis]; 5'-AMP + H2O -> adenosine + phosphate [Bacillus licheniformis, Bacillus licheniformis MC14]; 5'-ATP + H2O -> ? [Bacillus licheniformis]; 5'-CMP + H2O -> cytidine + phosphate [Bacillus licheniformis]; 5'-IMP + H2O -> inosine + phosphate [Bacillus licheniformis]; 5'-UMP + H2O -> uridine + phosphate [Bacillus licheniformis, Bacillus licheniformis MC14]; diphosphate + H2O -> 2 phosphate [Bacillus licheniformis]; Glucose 6-phosphate + H2O -> Glucose + phosphate [Bacillus licheniformis, Bacillus licheniformis MC14]; p-nitrophenyl phosphate + H2O -> p-nitrophenol + phosphate [Bacillus licheniformis, Bacillus licheniformis MC14]; p-nitrophenyl sulfate + H2O -> p-nitrophenol + sulfate [Bacillus licheniformis]
KM: 0.252 mM for p-nitrophenyl phosphate [Bacillus licheniformis]
Localisation: membrane [Bacillus licheniformis]
Subunits: x * 60000, SDS-PAGE [Bacillus licheniformis]
Molecular weight: 60000 Da (x * 60000, SDS-PAGE) [Bacillus licheniformis]; 124000 Da (meniscus depletion method) [Bacillus licheniformis]
pH optimum: 10.1 [Bacillus licheniformis]

Adler, L. Properties of alkaline phosphatase of the halotolerant yeast Debaryomyces hansenii (1978), Biochim. Biophys. Acta, 522, 113-121.
Organisms: Debaryomyces hansenii
Substrates and products: 3-phosphoglycerate + H2O -> glycerol + phosphate; 5'-AMP + H2O -> adenosine + phosphate; 5'-CMP + H2O -> cytidine + phosphate; 5'-GMP + H2O -> guanosine + phosphate; 5'-UMP + H2O -> uridine + phosphate; ADP + H2O -> ?; alpha-naphthyl phosphate + H2O -> 1-naphthol + phosphate; ATP + H2O -> ?; D-ribose 5-phosphate + H2O -> D-ribose + phosphate; diphosphate + H2O -> 2 phosphate (weak activity); fructose 1,6-diphosphate + H2O -> ?; glucose 1-phosphate + H2O -> glucose + phosphate; p-nitrophenyl phosphate + H2O -> p-nitrophenol + phosphate; phosphoenolpyruvate + H2O -> pyruvate + phosphate; phosphoethanolamine + H2O -> phosphate + ethanolamine; phosphorylcholine + H2O -> phosphate + choline; phosphoserine + H2O -> phosphate + Ser; pyridoxal 5'-phosphate + H2O -> ?
Metals and ions: Mg2+ (stimulates, required for maintenance of activity at high concentrations of Na+)
Inhibitors (-): arsenate (competitive); Cys (L-Cys); EDTA (reversed by zinc); molybdate (competitive); Na2S; NaCN; phosphate (competitive)
Molecular weight: 110000 Da (gel filtration)
Thermal stability: 60 °C (pH 8.5, half-life: 1.7 min, in presence of 3 M NaCl 3.2 min)

Malik, N.; Butterworth, P.J. Molecular properties of rat intestinal alkaline phosphatase (1976), Biochim. Biophys. Acta, 446, 105-114.
Organisms: Rattus norvegicus
Protein: three subforms: 1, 2 and 3
Source tissue: intestine
Post-translational modification: side-chain modification (glycoprotein, contains at least 20% by weight of carbohydrate)
Subunits: x * 79000, subform 2, SDS-PAGE; x * 91000, subform 1, SDS-PAGE; x * 66000, subform 3, SDS-PAGE
Molecular weight: 66000 Da (x * 66000, subform 3, SDS-PAGE); 79000 Da (x * 79000, subform 2, SDS-PAGE); 91000 Da (x * 91000, subform 1, SDS-PAGE); 157000 Da (gel filtration); 160000 Da (density gradient centrifugation)

Holtz, K.M.; Kantrowitz, E.R. The mechanism of the alkaline phosphatase reaction: insight from NMR, crystallography and site-specific mutagenesis (1999), FEBS Lett., 462, 7-11.
Organisms: Escherichia coli
Protein: phoA (P00634)
Reaction and mechanism: a phosphate monoester + H2O = an alcohol + phosphate double in-line displacement mechanism involving two-metal ion catalysis
Variants: D101S weaker phosphate binding can be attributed to the increased flexibility of the Arg166 side chain, faster phosphate release is responsible for the 35fold higher activity; D153G weaker phosphate binding can be attributed to the increased flexibility of the Arg166 side chain, faster phosphate release is responsible for the 5fold higher activity, reduced magnesium affinity, maximal activity is only achieved with the addition of exogenous magnesium; D153H reduced magnesium affinity, maximual activity is only achieved with the addition of exogenous magnesium; D153H/K328A reduced magnesium affinity, maximal activity is only achieved with the addition of exogenous magnesium; K328A lower phosphate affinity, alteration in the rate-limiting step; K328C lower phosphate affinity, alteration in the rate-limiting step; K328H lower phosphate affinity, alteration in the rate-limiting step; R166A mutation has very little effect on turnover number, in presence of phosphate acceptor the substrate binding decreases over 50fold, phosphate inhibition is reduced 50fold; R166Q mutation has very little effect on turnover number, in presence of phosphate acceptor the substrate binding decreases over 50fold; R166S mutation has very little effect on turnover number, in presence of phosphate acceptor the substrate binding decreases over 50fold, phosphate inhibition is reduced 50fold; S102A activity is significantly less than that of the wild-type enzyme, but 100000-10000000fold greater than the non-enzymatic reaction,1000-10000fold reduction in the turnover number; S102C activity is significantly less than that of the wild-type enzyme, but 100000-10000000fold greater than the non-enzymatic reaction, 100fold reduction in turnover number; S102G activity is significantly less than that of the wild-type enzyme, but 100000-10000000fold greater than the non-enzymatic reaction, 1000-10000fold reduction in the turnover number; S102L activity is significantly less than that of the wild-type enzyme, but 100000-10000000fold greater than the non-enzymatic reaction, 1000-10000fold reduction in the turnover number
Stability: plays an indirect but important role in stabilizing the enzyme in its most active conformations
Crystal structure: crystal structure of the covalent phospho-enzyme intermediate of the H331Q mutant enzyme and of the transition state complex between the wild-type enzyme and vanadate

Harkness, D.R. Studies on human placental alkaline phosphatase. II. Kinetic properties and studies on the apoenzyme (1968), Arch. Biochem. Biophys., 126, 513-523.
Organisms: Homo sapiens
Substrates and products: 2'-AMP + H2O -> adenosine + phosphate; 2-phosphoglycerate + H2O -> glycerol + phosphate; 3'-AMP + H2O -> adenosine + phosphate; 5'-AMP + H2O -> adenosine + phosphate; 5'-dTMP + H2O -> ?; ADP + H2O -> ?; ATP + H2O -> ?; beta-glycerophosphate + H2O -> glycerol + phosphate; diphosphate + H2O -> 2 phosphate; glucose 1-phosphate + H2O -> glucose + phosphate; p-nitrophenyl phosphate + H2O -> p-nitrophenol + phosphate; phosphoethanolamine + H2O -> phosphate + ethanolamine
Metals and ions: Zn2+ (Zn2+-metalloenzyme)
Inhibitors (-): arsenate; EDTA (optimal reactivation by Zn2+ or Co2+. The Zn2+-reactivated enzyme is stable, the Co2+-apoenzyme is not); Mg2+; NaCN; Phenanthroline; phosphate; Trimetaphosphate
KM: 0.8 mM for p-nitrophenyl phosphate; 1.4 mM for beta-Glycerophosphate; 2.3 mM for 3'-AMP; 2.5 mM for 2'-AMP; 2.9 mM for Phosphoethanolamine; 3 mM for 5'-AMP; 4 mM for diphosphate; 4.4 mM for ADP; 4.5 mM for 5'-dTMP; 4.8 mM for glucose 1-phosphate; 5.7 mM for ATP
Source tissue: placenta
pH optimum: 10.5 (hydrolysis of beta-glycerophosphate)
pH range: 9.5-11.5 (pH 9.5: about 40% of maximal activity, pH 11.5: about 45% of maximal activity, hydrolysis of beta-glycerophosphate)

Ansai, T.; Awano, S.; Chen, X.; Fuchi, T.; Arimoto, T.; Akifusa, S.; Takehara, T. Purification and characterization of alkaline phosphatase containing phosphotyrosyl phosphatase activity from the bacterium Prevotella intermedia (1998), FEBS Lett., 428, 157-160.
Organisms: Prevotella intermedia
Protein: ATCC 25611
Substrates and products: p-nitrophenyl phosphate + H2O -> p-nitrophenol + phosphate; Raytide + H2O -> ?
Inhibitors (-): 2-mercaptoethanol; DTT; EDTA; molybdate; highly resistant to okadaic acid; NEM; orthovanadate; Zn2+
Specific activity: 356.3 µmol/min/mg
Subunits: dimer (2 * 54000, SDS-PAGE)
Molecular weight: 54000 Da (2 * 54000, SDS-PAGE); 108000 Da (gel filtration)
pH optimum: 8.4
Temperature optimum: 65 °C (hydrolysis of p-nitrophenyl phosphate)
Thermal stability: 55 °C (90 min, 50% loss of activity); 80 °C (10 min, stable)
Names used: PiALP